LY6E (lymphocyte antigen 6 complex, locus E)
Signalling relations curated in SPIKE. Organism: Homo sapiens.

- Interacts with: MYDGF (IP) [PMID 16713569]